tetraethylenepentamine
Rattus, Comparative Toxicogenomics Database, MeSH C034269

Tetraethylenepentamine results in decreased activity of protein:
- SOD1 (PMID 16037610)
